Ligand: glesatinib
Type: synthetic organic

Targets:
kinase insert domain receptor [KDR] (inhibitor, inhibition; pIC50 8.0; human; PMID 18434145)
MET proto-oncogene, receptor tyrosine kinase [MET] (inhibitor, inhibition; pIC50 7.5; human; PMID 18434145)